Reaction: Protein histidine + (Z)-3-Methyl-phosphoenolpyruvate <-> Protein N-phosphohistidine + 2-Oxobutyrate (SABIO-RK)
MetaNetX Reaction: MNXR133253

Escherichia coli: phosphoenolpyruvate---protein phosphotransferase (EC 2.7.3.9), ptsI (P08839). Source: Enzyme I of the phosphotransferase system: induced-fit protonation of the reaction transition state by Cys-502 (PMID 12705838).
  - Protein histidine + (Z)-3-Methyl-phosphoenolpyruvate => 2-Oxobutyrate + Protein N-phosphohistidine; rate law Michaelis-Menten; recombinant; pH 7.5, 30 °C; kcat/Km((Z)-3-Methyl-phosphoenolpyruvate) 1.1e+04 ± 333.3 M^-1 s^-1, concentration((Z)-3-Methyl-phosphoenolpyruvate) 0 to 0.001 M, kcat 4.75 ± 0.05 s^-1, concentration(unknown compound) 2.4e-08 M, Km((Z)-3-Methyl-phosphoenolpyruvate) 0.00043 ± 1e-05 M, concentration(Protein histidine) 7e-07 M
  - (Z)-3-Methyl-phosphoenolpyruvate + Protein histidine => 2-Oxobutyrate + Protein N-phosphohistidine; inhibited by Oxalate; rate law Mixed inhibition; recombinant; pH 7.5, 30 °C; concentration(Protein histidine) 7e-07 M, Ki(Oxalate) 0.00045 M, concentration(Oxalate) 0 to 0.0005 M, Km((Z)-3-Methyl-phosphoenolpyruvate) 0.00067 M, Ki(Oxalate) 0.00019 M, concentration(unknown compound) 3.2e-08 M, kcat 6.5 s^-1, concentration((Z)-3-Methyl-phosphoenolpyruvate) 0 to 0.001 M
Salmonella typhimurium: phosphoenolpyruvate---protein phosphotransferase (EC 2.7.3.9), ptsI (P0A249). Source: Phosphoryl exchange reaction catalyzed by enzyme I of the bacterial phosphoenolpyruvate: sugar phosphotransferase system. Kinetic characterization (PMID 6997300).
  - 2-Oxobutyrate + Protein N-phosphohistidine => (Z)-3-Methyl-phosphoenolpyruvate + Protein histidine; pH 7.5, 37 °C; Km(2-Oxobutyrate) 0.015 M, concentration(2-Oxobutyrate) 0 to 0.005 M